GPR183
Type: protein
Organism: Homo sapiens
Identifier: P32249
Protein name: G protein-coupled receptor 183

Targets:
- GPR183 up-regulates the activity of GNA12 by binding. PMID 31160049, PMID 35302493
- GPR183 up-regulates the activity of GNA15 by binding. PMID 35302493
- GPR183 up-regulates the activity of GNAI1 by binding. PMID 31160049, PMID 35302493
- GPR183 up-regulates the activity of GNAI2 by binding. PMID 35302493
- GPR183 up-regulates the activity of GNAI3 by binding. PMID 31160049
- GPR183 up-regulates the activity of GNAO1 by binding. PMID 35302493, PMID 31160049
- GPR183 up-regulates the activity of GNAZ by binding. PMID 31160049, PMID 35302493